ABA-induced inhibition of hypocotyl elongation
A PIF-SAUR module safeguards hypocotyl elongation from ABA inhibition in the dark. Esther Cañibano, et al. Sci Adv. 2025 Jun 27;11(26). PMC12204174, F8

In the dark, hypocotyls are insensitive to ABA, despite an intact ABA signaling pathway being present and ABA-responsive genes being induced. The accumulation of PIFs in the dark transcriptionally induces SAUR gene expression. SAURs interact with PP2C.D, preventing them to interact with and dephosphorylate the PM H+-ATPase (14, 76). Under these conditions, hypocotyls are insensitive to ABA. In the absence of PIFs, the level of SAURs is reduced and PP2CD.2 can dephosphorylate the PM H+-ATPase, rendering hypocotyls sensitive to ABA. The mutation of PP2C.D2M331K makes the phosphatase unable to be inhibited by SAURs, restoring hypocotyl responsiveness to ABA, as in pifq mutants. The hypocotyl responses to ABA in the dark involve a canonical ABA perception by the PYL receptors and PP2C.A-type phosphatases. In the light, ABA down-regulates auxin synthesis and signaling, which is also regulated by PIFs. ABA inhibition of hypocotyl elongation depends on auxin transport. Blue lines represent a path or step that promotes cell elongation, and orange lines represent inhibition or regulation by ABA. Dashed lines represent connections or mechanisms that are not active or are not important for cell elongation in the WT plants in the represented condition (dark or light)

Text mining of the figure suggests these Homo sapiens genes: GAST, GALNS, PAGR1, PRH1, PPM1D, ILKAP, DNAH8, SFRP4, PPM1A, PPP2CA, TNFSF14
